MNXR194744: reaction in the MetaNetX namespace

Reaction: Fructoseleucine 6-phosphate (MNXM1137176) + ADP (MNXM40333) = N-(1-Deoxy-1-fructosyl)leucine (MNXM128319) + ATP (MNXM3)
Not balanced or not checked.
Compounds:
- Fructoseleucine 6-phosphate (MNXM1137176; sabiorkM:31401)
- ADP (MNXM40333; chebi:456216), C10H12N5O10P2, charge -3, SMILES NC1=NC=NC2=C1N=CN2[C@@H]1O[C@H](COP(=O)([O-])OP(=O)([O-])[O-])[C@@H](O)[C@H]1O
- N-(1-Deoxy-1-fructosyl)leucine (MNXM128319; chebi:136629), C12H23NO7, charge 0, SMILES CC(C)C[C@H](NCC1(O)O[C@H](CO)[C@@H](O)[C@@H]1O)C(=O)O
- ATP (MNXM3; chebi:30616), C10H12N5O13P3, charge -4, SMILES NC1=NC=NC2=C1N=CN2[C@@H]1O[C@H](COP(=O)([O-])OP(=O)([O-])OP(=O)([O-])[O-])[C@@H](O)[C@H]1O
EC numbers: 2.7.1

The same reaction in each source database:
- SABIO-RK 15278: ATP + Fructoseleucine = ADP + Fructoseleucine 6-phosphate
